# Uncharacterized symporter YagG (yagG, b0270, UniProt P75683)

Organism: Escherichia coli K-12 MG1655
General function: sodium ion transport

## Gene Ontology
Function: integral component of membrane; plasma membrane; sodium ion transport; symporter activity